(R)-N-Methylcoclaurine (cpd03107) in ModelSEED biochemistry

formula C18H22NO3, charge 1, mass 299.0; SMILES COc1cc2c(cc1O)[C@@H](Cc1ccc(O)cc1)[NH+](C)CC2; InChIKey BOKVLBSSPUTWLV-MRXNPFEDSA-O

Synonyms: (1R)-7-hydroxy-1-(4-hydroxybenzyl)-6-methoxy-2-methyl-1,2,3,4-tetrahydroisoquinolinium; (R)-1,2,3,4-tetrahydro-1-[ (4-hydroxyphenyl) methyl ] -6-methoxy-2-methyl-7-isoquinolinol; (R)-1,2,3,4-Tetrahydro-1-[(4-hydroxyphenyl)methyl]-6-methoxy-2- methyl-7-isoquinolinol; (R)-1,2,3,4-Tetrahydro-1-[(4-hydroxyphenyl)methyl]-6-methoxy-2-methyl-7-isoquinolinol; (R)-N-methylcoclaurinium cation; (R)-N-methylcoclaurinium(1+)

KEGG C05243; MetaCyc R-N-METHYLCOCLAURINE; ChEBI 57755

Consumed in:
- NADPH + O2 + H+ + (S)-N-Methylcoclaurine + (R)-N-Methylcoclaurine => 2 H2O + NADP + Berbamunine (rxn03210, EC 1.14.21.3)
- NADPH + O2 + H+ + (R)-N-Methylcoclaurine + (S)-Coclaurine => 2 H2O + NADP + 2'-Norberbamunine (rxn03525, EC 1.14.21.3)
- NADPH + O2 + H+ + 2 (R)-N-Methylcoclaurine => 2 H2O + NADP + Guattegaumerine (rxn03530, EC 1.14.21.3)
- (S)-N-Methylcoclaurine + (R)-N-Methylcoclaurine <=> Tubocurarine (rxn12104)
- O2 + 2 (R)-N-Methylcoclaurine + Reduced flavin <=> 2 H2O + H+ + Guattegaumerine + Flavin (rxn40589)
- O2 + (S)-N-Methylcoclaurine + (R)-N-Methylcoclaurine + Reduced flavin <=> 2 H2O + H+ + Berbamunine + Flavin (rxn46839, EC 1.14.19.66)
- O2 + (S)-N-Methylcoclaurine + (R)-N-Methylcoclaurine + reduced [NADPH--hemoprotein reductase] <=> 2 H2O + H+ + Berbamunine + oxidized [NADPH--hemoprotein reductase] (rxn49556)